Capreomycin Action Pathway (SMP0126284, PW127873)

Organism: Homo sapiens
Category: Metabolite Pathway / Drug Action

Summary:
Capreomycin, also known as Capastat, is an antibiotic from the aminoglycoside class. It is used as an adjunct drug in drug-resistant tuberculosis (TB). Like many antibiotics, this drug is produced by a bacteria, Streptomyces capreolus. Capreomycin's exact mechanism of action is still unclear, but it is thought to bind the 70S ribosomal unit of bacteria. It binds to the 16S/23S rRNA (cytidine-2'-O)-methyltransferase TlyA. With this binding, the 16S rRNA can't interact with the 23S rRNA, this inhibits the translocation during the peptide elongation. Also, this drug affects protein synthesis by stabilizing the peptidyl-tRNA complex in the pretranslocation complex. Capreomycin is not absorbed in significant quantities from the gastrointestinal tract and must be administered parenterally (intramuscular or intravenous). The side effects are tinnitus, hearing loss, proteinuria, and renal dysfunction. As Mycobacterium Tuberculosis enters several cell types (neutrophils, macrophages, and endothelial cells) by phagocytosis, the drug is given by injection (intramuscular or intravenous).

Proteins:
Methyltransferase

Genes in the diagram:
tlyA

Compounds and other labels in the diagram:
Bacterial Ribosome; Capreomycin; Protein; Ribosome

References:
PMID 29126136, PMID 16822547, PMID 16857584, PMID 30916769, PMID 12857778, PMID 31320388